CueR - Oceanospirillales/Alteromonadales
Oceanospirillales/Alteromonadales, RegPrecise 3

Biological process: Copper resistance
Effector: Copper ion, (Cu+)
Regulator family: MerR
Regulator type: Transcription factor
Regulation mode: activator (repressor)
Genomes: Saccharophagus degradans 2-40 (3 genes); Cellvibrio japonicus Ueda107 (6 genes)
Most common sites: ACCTTACCATGATGTCAAGGA, ACTTTCCCACGATGGCAAGGA, ACCTTCCTATAATGGGAGGGT, ACCTTACCACAATGGGAGACA, ACCTTACCATGATGGGAAGGT, ACCTTGCCACCGAGGCAAGCC

Regulated gene orthologs, most conserved first:
- copA (Copper-translocating P-type ATPase (EC 3.6.3.4)): 2 of 2 genomes (Sde_1952, CJA_1836)
- cueR (Copper-responsive transcriptional regulator, MerR family): 2 of 2 genomes (Sde_1950, CJA_1837)
- copZ (Copper chaperone): 2 of 2 genomes (Sde_1951, CJA_1835)
